Left side:
- (4R)-hydroxysphinganine 1-phosphate [phytosphingosine 1-phosphate(1−)]: CHEBI:64795; formula C18H39NO6P, charge -1; SMILES CCCCCCCCCCCCCC[C@@H](O)[C@@H](O)[C@@H]([NH3+])COP(=O)([O-])[O-]
- H2O [water]: CHEBI:15377; formula H2O, charge 0; SMILES O
Right side:
- (4R)-hydroxysphinganine [phytosphingosine(1+)]: CHEBI:64124; formula C18H40NO3, charge 1; SMILES CCCCCCCCCCCCCC[C@@H](O)[C@@H](O)[C@@H]([NH3+])CO
- phosphate [hydrogenphosphate]: CHEBI:43474; formula HO4P, charge -2; SMILES O=P([O-])([O-])O
Reaction SMILES (left to right): CCCCCCCCCCCCCC[C@@H](O)[C@@H](O)[C@@H]([NH3+])COP(=O)([O-])[O-].[H]O[H]>>CCCCCCCCCCCCCC[C@@H](O)[C@@H](O)[C@@H]([NH3+])CO.O=P([O-])([O-])O
Status: approved, chemically balanced.

Enzymes curated in Swiss-Prot (3 proteins, 3 organisms):
- Homo sapiens (Human): SGPP2, Sphingosine-1-phosphate phosphatase 2 (Q8IWX5; physiological direction left-to-right; experimental; PMID:31916624)
- Saccharomyces cerevisiae (strain ATCC 204508 / S288c) (Baker's yeast): LCB3, Dihydrosphingosine 1-phosphate phosphatase LCB3 (P47013; physiological direction left-to-right; experimental; PMID:25345524)
- Mus musculus (Mouse): Sgpp2, Sphingosine-1-phosphate phosphatase 2 (Q810K3; physiological direction left-to-right; by similarity)

Literature: PMID:31916624, PMID:25345524

These participants make up RHEA:33067: (4R)-hydroxysphinganine 1-phosphate + H2O = (4R)-hydroxysphinganine + phosphate
Specific form of: a sphingoid 1-phosphate + H2O = a sphingoid base + phosphate (RHEA:63952)
